# HCRT
Organism: Homo sapiens
Protein name: Hypocretin neuropeptide precursor

Receptors in cell-cell communication lists:
- HCRTR1 (Orexin/Hypocretin receptor type 1): listed by Baccin 2019 (via LIANA), CellChatDB (via LIANA), CellChatDB v2, CellPhoneDB (via LIANA), CellPhoneDB v5, CellTalkDB, Cellinker (via LIANA), ConnectomeDB2025, Guide to Pharmacology (via LIANA), HPMR (via LIANA), Kirouac 2010 (via LIANA), LIANA consensus, LRdb, NicheNet v1, NicheNet v2, OmniPath ligrecextra, Pavlicev 2017, Qiao 2014, Ramilowski 2015, connectomeDB2020, iTALK; HCRT signalling; secreted signaling; KEGG: hsa04080; Signaling by Orexin; ligand-receptor; secreted ligand; literature supported; stimulation; PMID 9491897, 10498827, 14691055, 11403934, 12606634, 11250867, 12702704, 11266181, 11162621, 12208495, 18599270, 21362456, 22550093, 20002100, 18488139, 26582739, 15271651, 17115071, 11205421, 21718304
- HCRTR2 (Orexin receptor type 2): listed by Baccin 2019 (via LIANA), CellChatDB (via LIANA), CellChatDB v2, CellPhoneDB (via LIANA), CellPhoneDB v5, CellTalkDB, Cellinker (via LIANA), ConnectomeDB2025, EMBRACE (via LIANA), Guide to Pharmacology (via LIANA), HPMR (via LIANA), LIANA consensus, LRdb, NicheNet v1, NicheNet v2, OmniPath ligrecextra, Pavlicev 2017, Qiao 2014, Ramilowski 2015, connectomeDB2020, iTALK; HCRT signalling; secreted signaling; KEGG: hsa04080; Signaling by Orexin; ligand-receptor; secreted ligand; literature supported; stimulation; PMID 9491897, 12702704, 11162621, 12208495, 18599270, 33547286, 10498827, 12606634, 26582739, 12890892, 27237973
- NPFFR2 (Neuropeptide FF receptor 2): listed by Baccin 2019 (via LIANA), CellTalkDB, Cellinker (via LIANA), ConnectomeDB2025, LIANA consensus, LRdb, NicheNet v1, NicheNet v2, OmniPath ligrecextra, Qiao 2014, Ramilowski 2015, connectomeDB2020, iTALK; secreted ligand; literature supported; predicted; PMID 12609745
- HLA-DQA1 (HLA class II histocompatibility antigen, DQ alpha 1 chain): listed by NicheNet v1, Qiao 2014; predicted
- HLA-DQB1 (HLA class II histocompatibility antigen, DQ beta 1 chain): listed by NicheNet v1, Qiao 2014; predicted
- ADRA1A (Alpha-1A adrenergic receptor): listed by NicheNet v1; predicted
- ADRA1B (Alpha-1B adrenergic receptor): listed by NicheNet v1; predicted
- ADRA1D (Alpha-1D adrenergic receptor): listed by NicheNet v1; predicted
- AGTR1 (Type-1 angiotensin II receptor): listed by NicheNet v1; predicted
- AVPR1A (Vasopressin V1a receptor): listed by NicheNet v1; predicted
- AVPR1B (Vasopressin V1b receptor): listed by NicheNet v1; predicted
- BDKRB1 (B1 bradykinin receptor): listed by NicheNet v1; predicted
- BDKRB2 (B2 bradykinin receptor): listed by NicheNet v1; predicted
- CASR (Extracellular calcium-sensing receptor): listed by NicheNet v1; predicted
- CCKAR (Cholecystokinin receptor type A): listed by NicheNet v1; predicted
- CCKBR (Gastrin/cholecystokinin type B receptor): listed by NicheNet v1; predicted
- CHRM1 (Muscarinic acetylcholine receptor M1): listed by NicheNet v1; predicted
- CHRM3 (Muscarinic acetylcholine receptor M3): listed by NicheNet v1; predicted
- CHRM5 (Muscarinic acetylcholine receptor M5): listed by NicheNet v1; predicted
- CYSLTR1 (Cysteinyl leukotriene receptor 1): listed by NicheNet v1; predicted
- CYSLTR2 (Cysteinyl leukotriene receptor 2): listed by NicheNet v1; predicted
- EDNRA (Endothelin-1 receptor): listed by NicheNet v1; predicted
- EDNRB (Endothelin receptor type B): listed by NicheNet v1; predicted
- F2R (Proteinase-activated receptor 1): listed by NicheNet v1; predicted
- F2RL1 (Proteinase-activated receptor 2): listed by NicheNet v1; predicted
- F2RL2 (Proteinase-activated receptor 3): listed by NicheNet v1; predicted
- F2RL3 (Proteinase-activated receptor 4): listed by NicheNet v1; predicted
- FFAR1 (Free fatty acid receptor 1): listed by NicheNet v1; predicted
- FFAR2 (Free fatty acid receptor 2): listed by NicheNet v1; predicted
- FFAR3 (Free fatty acid receptor 3): listed by NicheNet v1; predicted
- FPR2 (N-formyl peptide receptor 2): listed by NicheNet v1; predicted
- GCGR (Glucagon receptor): listed by NicheNet v1; predicted
- GHSR (Growth hormone secretagogue receptor type 1): listed by NicheNet v1; predicted
- GNRHR (Gonadotropin-releasing hormone receptor): listed by NicheNet v1; predicted
- GPR132 (Probable G protein-coupled receptor 132): listed by NicheNet v1; predicted
- GPR17 (Uracil nucleotide/cysteinyl leukotriene receptor): listed by NicheNet v1; predicted
- GPR4 (G protein-coupled receptor 4): listed by NicheNet v1; predicted
- GPR65 (G protein-coupled receptor 65): listed by NicheNet v1; predicted
- GPR68 (G protein-coupled receptor 68): listed by NicheNet v1; predicted
- GPRC6A (G protein-coupled receptor family C group 6 member A): listed by NicheNet v1; predicted
- GRM1 (Metabotropic glutamate receptor 1): listed by NicheNet v1; predicted
- GRM5 (Metabotropic glutamate receptor 5): listed by NicheNet v1; predicted
- GRPR (Gastrin-releasing peptide receptor): listed by NicheNet v1; predicted
- HRH1 (Histamine H1 receptor): listed by NicheNet v1; predicted
- HTR2A (5-hydroxytryptamine receptor 2A): listed by NicheNet v1; predicted
- HTR2B (5-hydroxytryptamine receptor 2B): listed by NicheNet v1; predicted
- HTR2C (5-hydroxytryptamine receptor 2C): listed by NicheNet v1; predicted
- KISS1R (KiSS-1 receptor): listed by NicheNet v1; predicted
- LPAR1 (Lysophosphatidic acid receptor 1): listed by NicheNet v1; predicted
- LPAR2 (Lysophosphatidic acid receptor 2): listed by NicheNet v1; predicted
- LPAR3 (Lysophosphatidic acid receptor 3): listed by NicheNet v1; predicted
- LPAR4 (Lysophosphatidic acid receptor 4): listed by NicheNet v1; predicted
- LPAR5 (Lysophosphatidic acid receptor 5): listed by NicheNet v1; predicted
- LPAR6 (Lysophosphatidic acid receptor 6): listed by NicheNet v1; predicted
- LTB4R (Leukotriene B4 receptor 1): listed by NicheNet v1; predicted
- LTB4R2 (Leukotriene B4 receptor 2): listed by NicheNet v1; predicted
- MCHR1 (Melanin-concentrating hormone receptor 1): listed by NicheNet v1; predicted
- NMBR (Neuromedin-B receptor): listed by NicheNet v1; predicted
- NMUR1 (Neuromedin-U receptor 1): listed by NicheNet v1; predicted
- NMUR2 (Neuromedin-U receptor 2): listed by NicheNet v1; predicted
- NPFFR1 (Neuropeptide FF receptor 1): listed by NicheNet v1; predicted
- NPSR1 (Neuropeptide S receptor): listed by NicheNet v1; predicted
- NTSR1 (Neurotensin receptor type 1): listed by NicheNet v1; predicted
- NTSR2 (Neurotensin receptor type 2): listed by NicheNet v1; predicted
- OPN4 (Melanopsin): listed by NicheNet v1; predicted
- OXTR (Oxytocin receptor): listed by NicheNet v1; predicted
- P2RY1 (P2Y purinoceptor 1): listed by NicheNet v1; predicted
- P2RY10 (Putative P2Y purinoceptor 10): listed by NicheNet v1; predicted
- P2RY2 (P2Y purinoceptor 2): listed by NicheNet v1; predicted
- P2RY6 (P2Y purinoceptor 6): listed by NicheNet v1; predicted
- PROKR1 (Prokineticin receptor 1): listed by NicheNet v1; predicted
- PROKR2 (Prokineticin receptor 2): listed by NicheNet v1; predicted
- PTAFR (Platelet-activating factor receptor): listed by NicheNet v1; predicted
- PTGER1 (Prostaglandin E2 receptor EP1 subtype): listed by NicheNet v1; predicted
- PTGFR (Prostaglandin F2-alpha receptor): listed by NicheNet v1; predicted
- QRFPR (Pyroglutamylated RF-amide peptide receptor): listed by NicheNet v1; predicted
- TACR1 (Substance-P receptor): listed by NicheNet v1; predicted
- TACR2 (Substance-K receptor): listed by NicheNet v1; predicted
- TACR3 (Neuromedin-K receptor): listed by NicheNet v1; predicted
- TBXA2R (Thromboxane A2 receptor): listed by NicheNet v1; predicted
- TRHR (Thyrotropin-releasing hormone receptor): listed by NicheNet v1; predicted
- UTS2R (Urotensin-2 receptor): listed by NicheNet v1; predicted
- XCR1 (Chemokine XC receptor 1): listed by NicheNet v1; predicted